Relations of Homo sapiens OR4C15 in Comparative Toxicogenomics Database, through Pathway Commons

OR4C15 is affected by aflatoxin B1 [PMID 27153756]; disodium selenite [PMID 18175754]; valproic acid [PMID 29154799].